Organism: Candida glabrata (strain ATCC 2001 / BCRC 20586 / JCM 3761 / NBRC 0622 / NRRL Y-65 / CBS 138) (Yeast) (Nakaseomyces glabratus)

Member: Serine hydroxymethyltransferase, mitochondrial, gene SHM1 (CAGL0I09284g), UniProt Q6FQ44, EC 2.1.2.1
  (6R)-5,10-methylene-5,6,7,8-tetrahydrofolate + glycine + H2O = (6S)-5,6,7,8-tetrahydrofolate + L-serine [RHEA:15481]
  Cofactors: pyridoxal 5'-phosphate
  Location: Mitochondrion
  Function: Interconversion of serine and glycine.
Member: Serine hydroxymethyltransferase, cytosolic, gene SHM2 (CAGL0F01749g), UniProt Q6FUP6, EC 2.1.2.1
  (6R)-5,10-methylene-5,6,7,8-tetrahydrofolate + glycine + H2O = (6S)-5,6,7,8-tetrahydrofolate + L-serine [RHEA:15481]
  Cofactors: pyridoxal 5'-phosphate
  Location: Cytoplasm

Pathway: tetrahydrofolate interconversion (one-carbon metabolism) in Candida glabrata (strain ATCC 2001 / BCRC 20586 / JCM 3761 / NBRC 0622 / NRRL Y-65 / CBS 138) (Yeast) (Nakaseomyces glabratus).
